diisobutyl phthalate (part 1 of 2)
Rattus norvegicus, Comparative Toxicogenomics Database, MeSH C025605

Diisobutyl phthalate results in decreased expression of mRNA:
- Aldh2, Cyp11b2, Cyp51, Dhcr7, Ebp, Fdps, Hsd3b3, Inha, Insig1, Ldlr, Mvd, Nr0b1, Nsdhl, Tm7sf2 (PMID 33983380)
- Cyp11b1, Cyp17a1, HSD3B, Insl3, Rxrg, Scarb1 (PMID 22112501)
- Cyp11a1, Star (PMID 21633115)
- Hmgcr, Hmgcs1 (PMID 28655647)

Diisobutyl phthalate results in increased expression of mRNA:
- Amhr2, Sox9 (PMID 22112501)
- Hsd17b3 (PMID 28655647)

Diisobutyl phthalate results in decreased expression of protein:
- Cyp11a1, Star (PMID 16458459)

Diisobutyl phthalate binds to protein:
- Ar (PMID 14565775)

Interactions in context:
- [diethyl phthalate co-treated with Diethylhexyl Phthalate co-treated with Dibutyl Phthalate co-treated with diisononyl phthalate co-treated with diisobutyl phthalate co-treated with butylbenzyl phthalate] results in decreased expression of A4GALT mRNA (PMID 31199487)
- [diethyl phthalate co-treated with Diethylhexyl Phthalate co-treated with Dibutyl Phthalate co-treated with diisononyl phthalate co-treated with diisobutyl phthalate co-treated with butylbenzyl phthalate] results in decreased expression of ABCG2 mRNA (PMID 31199487)
- [diethyl phthalate co-treated with Diethylhexyl Phthalate co-treated with Dibutyl Phthalate co-treated with diisononyl phthalate co-treated with diisobutyl phthalate co-treated with butylbenzyl phthalate] results in decreased expression of AK5 mRNA (PMID 31199487)
- [diethyl phthalate co-treated with Diethylhexyl Phthalate co-treated with Dibutyl Phthalate co-treated with diisononyl phthalate co-treated with diisobutyl phthalate co-treated with butylbenzyl phthalate] results in decreased expression of ALDOC mRNA (PMID 31199487, 37690569)
- [diethyl phthalate co-treated with Diethylhexyl Phthalate co-treated with Dibutyl Phthalate co-treated with diisononyl phthalate co-treated with diisobutyl phthalate co-treated with butylbenzyl phthalate] results in increased expression of ALDOC protein (PMID 37690569)
- [diethyl phthalate co-treated with Diethylhexyl Phthalate co-treated with Dibutyl Phthalate co-treated with diisononyl phthalate co-treated with diisobutyl phthalate co-treated with butylbenzyl phthalate] results in decreased expression of ARNT2 mRNA (PMID 31199487)
- [diethyl phthalate co-treated with Diethylhexyl Phthalate co-treated with Dibutyl Phthalate co-treated with diisononyl phthalate co-treated with diisobutyl phthalate co-treated with butylbenzyl phthalate] results in decreased expression of ASTN1 mRNA (PMID 31199487)
- [diethyl phthalate co-treated with Diethylhexyl Phthalate co-treated with Dibutyl Phthalate co-treated with diisononyl phthalate co-treated with diisobutyl phthalate co-treated with butylbenzyl phthalate] results in decreased expression of ASTN2 mRNA (PMID 31199487)
- [diethyl phthalate co-treated with Diethylhexyl Phthalate co-treated with Dibutyl Phthalate co-treated with diisononyl phthalate co-treated with diisobutyl phthalate co-treated with butylbenzyl phthalate] results in decreased expression of ATP1A3 mRNA (PMID 31199487)
- [diethyl phthalate co-treated with Diethylhexyl Phthalate co-treated with Dibutyl Phthalate co-treated with diisononyl phthalate co-treated with diisobutyl phthalate co-treated with butylbenzyl phthalate] results in decreased expression of BCAT1 mRNA (PMID 31199487)
- [diethyl phthalate co-treated with Diethylhexyl Phthalate co-treated with Dibutyl Phthalate co-treated with diisononyl phthalate co-treated with diisobutyl phthalate co-treated with butylbenzyl phthalate] results in increased expression of BCL2 mRNA (PMID 35762964)
- [diethyl phthalate co-treated with Diethylhexyl Phthalate co-treated with Dibutyl Phthalate co-treated with diisononyl phthalate co-treated with diisobutyl phthalate co-treated with butylbenzyl phthalate] results in decreased expression of BEND6 mRNA (PMID 31199487)
- [diethyl phthalate co-treated with Diethylhexyl Phthalate co-treated with Dibutyl Phthalate co-treated with diisononyl phthalate co-treated with diisobutyl phthalate co-treated with butylbenzyl phthalate] results in decreased expression of BPGM mRNA (PMID 31199487)
- [diethyl phthalate co-treated with Diethylhexyl Phthalate co-treated with Dibutyl Phthalate co-treated with diisononyl phthalate co-treated with diisobutyl phthalate co-treated with butylbenzyl phthalate] results in decreased expression of CACNG7 mRNA (PMID 31199487)
- [diethyl phthalate co-treated with Diethylhexyl Phthalate co-treated with Dibutyl Phthalate co-treated with diisononyl phthalate co-treated with diisobutyl phthalate co-treated with butylbenzyl phthalate] results in decreased expression of CADM3 mRNA (PMID 31199487)
- [diethyl phthalate co-treated with Diethylhexyl Phthalate co-treated with Dibutyl Phthalate co-treated with diisononyl phthalate co-treated with diisobutyl phthalate co-treated with butylbenzyl phthalate] results in decreased expression of CADPS mRNA (PMID 31199487)
- [diethyl phthalate co-treated with Diethylhexyl Phthalate co-treated with Dibutyl Phthalate co-treated with diisononyl phthalate co-treated with diisobutyl phthalate co-treated with butylbenzyl phthalate] results in decreased expression of CAMK4 mRNA (PMID 31199487)
- [Dietary Fats co-treated with diethyl phthalate co-treated with Diethylhexyl Phthalate co-treated with Dibutyl Phthalate co-treated with diisononyl phthalate co-treated with diisobutyl phthalate co-treated with butylbenzyl phthalate] results in decreased expression of CD36 mRNA (PMID 30599393)
- [diethyl phthalate co-treated with Diethylhexyl Phthalate co-treated with Dibutyl Phthalate co-treated with diisononyl phthalate co-treated with diisobutyl phthalate co-treated with butylbenzyl phthalate] affects the expression of CDK4 mRNA (PMID 35762964)
- [diethyl phthalate co-treated with Diethylhexyl Phthalate co-treated with Dibutyl Phthalate co-treated with diisononyl phthalate co-treated with diisobutyl phthalate co-treated with butylbenzyl phthalate] results in decreased expression of CDKN1A mRNA (PMID 35762964)
- [diethyl phthalate co-treated with Diethylhexyl Phthalate co-treated with Dibutyl Phthalate co-treated with diisononyl phthalate co-treated with diisobutyl phthalate co-treated with butylbenzyl phthalate] results in decreased expression of CELSR3 mRNA (PMID 31199487)
- [diethyl phthalate co-treated with Diethylhexyl Phthalate co-treated with Dibutyl Phthalate co-treated with diisononyl phthalate co-treated with diisobutyl phthalate co-treated with butylbenzyl phthalate] results in decreased expression of CHGA mRNA (PMID 31199487)
- [diethyl phthalate co-treated with Diethylhexyl Phthalate co-treated with Dibutyl Phthalate co-treated with diisononyl phthalate co-treated with diisobutyl phthalate co-treated with butylbenzyl phthalate] results in decreased expression of CHGB mRNA (PMID 31199487)
- [diethyl phthalate co-treated with Diethylhexyl Phthalate co-treated with Dibutyl Phthalate co-treated with diisononyl phthalate co-treated with diisobutyl phthalate co-treated with butylbenzyl phthalate] results in decreased expression of CITED1 mRNA (PMID 31199487)
- [diethyl phthalate co-treated with Diethylhexyl Phthalate co-treated with Dibutyl Phthalate co-treated with diisononyl phthalate co-treated with diisobutyl phthalate co-treated with butylbenzyl phthalate] results in decreased expression of CLSTN3 mRNA (PMID 31199487)
- [diethyl phthalate co-treated with Diethylhexyl Phthalate co-treated with Dibutyl Phthalate co-treated with diisononyl phthalate co-treated with diisobutyl phthalate co-treated with butylbenzyl phthalate] results in decreased expression of CNTNAP1 mRNA (PMID 31199487)
- [diethyl phthalate co-treated with Diethylhexyl Phthalate co-treated with Dibutyl Phthalate co-treated with diisononyl phthalate co-treated with diisobutyl phthalate co-treated with butylbenzyl phthalate] results in decreased expression of CRMP1 mRNA (PMID 31199487)
- [diethyl phthalate co-treated with diisobutyl phthalate] results in decreased expression of CYP11A1 mRNA (PMID 33983380)
- [diisobutyl phthalate co-treated with Dibutyl Phthalate co-treated with butylbenzyl phthalate co-treated with Diethylhexyl Phthalate co-treated with diisononyl phthalate] results in decreased expression of CYP11A1 mRNA (PMID 37788136)
- [diethyl phthalate co-treated with diisobutyl phthalate] results in decreased expression of CYP11B1 mRNA (PMID 33983380)
- [diethyl phthalate co-treated with diisobutyl phthalate] results in decreased expression of CYP11B2 mRNA (PMID 33983380)
- [diethyl phthalate co-treated with diisobutyl phthalate] results in decreased expression of CYP17A1 mRNA (PMID 33983380)
- [diisobutyl phthalate co-treated with Dibutyl Phthalate co-treated with butylbenzyl phthalate co-treated with Diethylhexyl Phthalate co-treated with diisononyl phthalate] results in decreased expression of CYP17A1 mRNA (PMID 37788136)
- [diisobutyl phthalate co-treated with Dibutyl Phthalate co-treated with butylbenzyl phthalate co-treated with Diethylhexyl Phthalate co-treated with diisononyl phthalate] results in increased expression of CYP26B1 mRNA (PMID 37788136)
- [diethyl phthalate co-treated with Diethylhexyl Phthalate co-treated with Dibutyl Phthalate co-treated with diisononyl phthalate co-treated with diisobutyl phthalate co-treated with butylbenzyl phthalate] results in decreased expression of DCLK3 mRNA (PMID 31199487)
- [diethyl phthalate co-treated with Diethylhexyl Phthalate co-treated with Dibutyl Phthalate co-treated with diisononyl phthalate co-treated with diisobutyl phthalate co-treated with butylbenzyl phthalate] results in decreased expression of DDC mRNA (PMID 31199487)
- [diethyl phthalate co-treated with diisobutyl phthalate] results in decreased expression of DHCR7 mRNA (PMID 33983380)
- [diethyl phthalate co-treated with Diethylhexyl Phthalate co-treated with Dibutyl Phthalate co-treated with diisononyl phthalate co-treated with diisobutyl phthalate co-treated with butylbenzyl phthalate] results in decreased expression of DOCK3 mRNA (PMID 31199487)
- [diethyl phthalate co-treated with Diethylhexyl Phthalate co-treated with Dibutyl Phthalate co-treated with diisononyl phthalate co-treated with diisobutyl phthalate co-treated with butylbenzyl phthalate] results in decreased expression of DPF1 mRNA (PMID 31199487)
- [diethyl phthalate co-treated with Diethylhexyl Phthalate co-treated with Dibutyl Phthalate co-treated with diisononyl phthalate co-treated with diisobutyl phthalate co-treated with butylbenzyl phthalate] results in decreased expression of DYNC1I1 mRNA (PMID 31199487)
- [diethyl phthalate co-treated with Diethylhexyl Phthalate co-treated with Dibutyl Phthalate co-treated with diisononyl phthalate co-treated with diisobutyl phthalate co-treated with butylbenzyl phthalate] results in decreased expression of ECE2 mRNA (PMID 31199487)
- [diethyl phthalate co-treated with Diethylhexyl Phthalate co-treated with Dibutyl Phthalate co-treated with diisononyl phthalate co-treated with diisobutyl phthalate co-treated with butylbenzyl phthalate] results in decreased expression of EDN1 mRNA (PMID 31199487)
- [diethyl phthalate co-treated with Diethylhexyl Phthalate co-treated with Dibutyl Phthalate co-treated with diisononyl phthalate co-treated with diisobutyl phthalate co-treated with butylbenzyl phthalate] results in decreased expression of ELMOD1 mRNA (PMID 31199487)
- [diethyl phthalate co-treated with Diethylhexyl Phthalate co-treated with Dibutyl Phthalate co-treated with diisononyl phthalate co-treated with diisobutyl phthalate co-treated with butylbenzyl phthalate] results in decreased expression of EMX2 mRNA (PMID 31199487)
- [diethyl phthalate co-treated with Diethylhexyl Phthalate co-treated with Dibutyl Phthalate co-treated with diisononyl phthalate co-treated with diisobutyl phthalate co-treated with butylbenzyl phthalate] results in decreased expression of EPDR1 mRNA (PMID 31199487)
- [diethyl phthalate co-treated with Diethylhexyl Phthalate co-treated with Dibutyl Phthalate co-treated with diisononyl phthalate co-treated with diisobutyl phthalate co-treated with butylbenzyl phthalate] results in decreased expression of ESPN mRNA (PMID 31199487)
- [diethyl phthalate co-treated with Diethylhexyl Phthalate co-treated with Dibutyl Phthalate co-treated with diisononyl phthalate co-treated with diisobutyl phthalate co-treated with butylbenzyl phthalate] results in decreased expression of FABP5 mRNA (PMID 31199487)
- [diethyl phthalate co-treated with Diethylhexyl Phthalate co-treated with Dibutyl Phthalate co-treated with diisononyl phthalate co-treated with diisobutyl phthalate co-treated with butylbenzyl phthalate] results in decreased expression of FAM163A mRNA (PMID 31199487)
- [diethyl phthalate co-treated with Diethylhexyl Phthalate co-treated with Dibutyl Phthalate co-treated with diisononyl phthalate co-treated with diisobutyl phthalate co-treated with butylbenzyl phthalate] results in decreased expression of FEZ1 mRNA (PMID 31199487)
- [diethyl phthalate co-treated with Diethylhexyl Phthalate co-treated with Dibutyl Phthalate co-treated with diisononyl phthalate co-treated with diisobutyl phthalate co-treated with butylbenzyl phthalate] results in decreased expression of FKBP1B mRNA (PMID 31199487)
- [diethyl phthalate co-treated with Diethylhexyl Phthalate co-treated with Dibutyl Phthalate co-treated with diisononyl phthalate co-treated with diisobutyl phthalate co-treated with butylbenzyl phthalate] results in decreased expression of FXYD7 mRNA (PMID 31199487)
- Dietary Fats inhibits the reaction [[diethyl phthalate co-treated with Diethylhexyl Phthalate co-treated with Dibutyl Phthalate co-treated with diisononyl phthalate co-treated with diisobutyl phthalate co-treated with butylbenzyl phthalate] results in increased expression of FZD1 mRNA] (PMID 30599393)
- [diethyl phthalate co-treated with Diethylhexyl Phthalate co-treated with Dibutyl Phthalate co-treated with diisononyl phthalate co-treated with diisobutyl phthalate co-treated with butylbenzyl phthalate] results in increased expression of FZD1 mRNA (PMID 30599393)
- [diethyl phthalate co-treated with Diethylhexyl Phthalate co-treated with Dibutyl Phthalate co-treated with diisononyl phthalate co-treated with diisobutyl phthalate co-treated with butylbenzyl phthalate] results in decreased expression of GFRA3 mRNA (PMID 31199487)
- [diethyl phthalate co-treated with Diethylhexyl Phthalate co-treated with Dibutyl Phthalate co-treated with diisononyl phthalate co-treated with diisobutyl phthalate co-treated with butylbenzyl phthalate] results in decreased expression of GFRA4 mRNA (PMID 31199487)
- [diethyl phthalate co-treated with Diethylhexyl Phthalate co-treated with Dibutyl Phthalate co-treated with diisononyl phthalate co-treated with diisobutyl phthalate co-treated with butylbenzyl phthalate] results in decreased expression of GGTA1 mRNA (PMID 31199487)
- [diethyl phthalate co-treated with Diethylhexyl Phthalate co-treated with Dibutyl Phthalate co-treated with diisononyl phthalate co-treated with diisobutyl phthalate co-treated with butylbenzyl phthalate] results in decreased expression of GNG2 mRNA (PMID 31199487)
- [diethyl phthalate co-treated with Diethylhexyl Phthalate co-treated with Dibutyl Phthalate co-treated with diisononyl phthalate co-treated with diisobutyl phthalate co-treated with butylbenzyl phthalate] results in decreased expression of GSTA3 mRNA (PMID 31199487)
- [diethyl phthalate co-treated with Diethylhexyl Phthalate co-treated with Dibutyl Phthalate co-treated with diisononyl phthalate co-treated with diisobutyl phthalate co-treated with butylbenzyl phthalate] results in decreased expression of HOXB8 mRNA (PMID 31199487)
- [diethyl phthalate co-treated with Diethylhexyl Phthalate co-treated with Dibutyl Phthalate co-treated with diisononyl phthalate co-treated with diisobutyl phthalate co-treated with butylbenzyl phthalate] results in decreased expression of HOXD3 mRNA (PMID 31199487)
- [diethyl phthalate co-treated with Diethylhexyl Phthalate co-treated with Dibutyl Phthalate co-treated with diisononyl phthalate co-treated with diisobutyl phthalate co-treated with butylbenzyl phthalate] results in increased expression of HSD3B1 mRNA (PMID 35762964)
- [diethyl phthalate co-treated with diisobutyl phthalate] results in decreased expression of HSD3B3 mRNA (PMID 33983380)
- [diethyl phthalate co-treated with Diethylhexyl Phthalate co-treated with Dibutyl Phthalate co-treated with diisononyl phthalate co-treated with diisobutyl phthalate co-treated with butylbenzyl phthalate] results in decreased expression of HSPA12A mRNA (PMID 31199487)
- [diethyl phthalate co-treated with Diethylhexyl Phthalate co-treated with Dibutyl Phthalate co-treated with diisononyl phthalate co-treated with diisobutyl phthalate co-treated with butylbenzyl phthalate] results in decreased expression of IDO2 mRNA (PMID 31199487)
- [diethyl phthalate co-treated with diisobutyl phthalate] results in decreased expression of INSL3 mRNA (PMID 33983380)
- [diisobutyl phthalate co-treated with Dibutyl Phthalate co-treated with butylbenzyl phthalate co-treated with Diethylhexyl Phthalate co-treated with diisononyl phthalate] results in decreased expression of INSL3 mRNA (PMID 37788136)
- [diethyl phthalate co-treated with Diethylhexyl Phthalate co-treated with Dibutyl Phthalate co-treated with diisononyl phthalate co-treated with diisobutyl phthalate co-treated with butylbenzyl phthalate] affects the expression of KIF5A protein (PMID 37690569)
- [diethyl phthalate co-treated with Diethylhexyl Phthalate co-treated with Dibutyl Phthalate co-treated with diisononyl phthalate co-treated with diisobutyl phthalate co-treated with butylbenzyl phthalate] results in decreased expression of KIF5A mRNA (PMID 37690569)
- [diethyl phthalate co-treated with Diethylhexyl Phthalate co-treated with Dibutyl Phthalate co-treated with diisononyl phthalate co-treated with diisobutyl phthalate co-treated with butylbenzyl phthalate] results in decreased expression of KIF5C mRNA (PMID 31199487)
- [diethyl phthalate co-treated with Diethylhexyl Phthalate co-treated with Dibutyl Phthalate co-treated with diisononyl phthalate co-treated with diisobutyl phthalate co-treated with butylbenzyl phthalate] results in decreased expression of L1CAM mRNA (PMID 31199487, 37690569)
- [diethyl phthalate co-treated with Diethylhexyl Phthalate co-treated with Dibutyl Phthalate co-treated with diisononyl phthalate co-treated with diisobutyl phthalate co-treated with butylbenzyl phthalate] results in increased expression of L1CAM protein (PMID 37690569)
- [diethyl phthalate co-treated with Diethylhexyl Phthalate co-treated with Dibutyl Phthalate co-treated with diisononyl phthalate co-treated with diisobutyl phthalate co-treated with butylbenzyl phthalate] results in decreased expression of LCN2 mRNA (PMID 31199487)
- [diethyl phthalate co-treated with diisobutyl phthalate] results in decreased expression of LHCGR mRNA (PMID 33983380)
- [diethyl phthalate co-treated with Diethylhexyl Phthalate co-treated with Dibutyl Phthalate co-treated with diisononyl phthalate co-treated with diisobutyl phthalate co-treated with butylbenzyl phthalate] results in decreased expression of LONRF2 mRNA (PMID 31199487)
- [diethyl phthalate co-treated with Diethylhexyl Phthalate co-treated with Dibutyl Phthalate co-treated with diisononyl phthalate co-treated with diisobutyl phthalate co-treated with butylbenzyl phthalate] results in decreased expression of LRRC4B mRNA (PMID 31199487)
- [diethyl phthalate co-treated with Diethylhexyl Phthalate co-treated with Dibutyl Phthalate co-treated with diisononyl phthalate co-treated with diisobutyl phthalate co-treated with butylbenzyl phthalate] results in decreased expression of LYNX1 mRNA (PMID 31199487)
- [diethyl phthalate co-treated with Diethylhexyl Phthalate co-treated with Dibutyl Phthalate co-treated with diisononyl phthalate co-treated with diisobutyl phthalate co-treated with butylbenzyl phthalate] results in decreased expression of MAP6 mRNA (PMID 31199487)
- [diethyl phthalate co-treated with Diethylhexyl Phthalate co-treated with Dibutyl Phthalate co-treated with diisononyl phthalate co-treated with diisobutyl phthalate co-treated with butylbenzyl phthalate] results in decreased expression of MAPT mRNA (PMID 31199487)
- [diethyl phthalate co-treated with Diethylhexyl Phthalate co-treated with Dibutyl Phthalate co-treated with diisononyl phthalate co-treated with diisobutyl phthalate co-treated with butylbenzyl phthalate] results in increased expression of MIR141 (PMID 31199487)
- [diethyl phthalate co-treated with Diethylhexyl Phthalate co-treated with Dibutyl Phthalate co-treated with diisononyl phthalate co-treated with diisobutyl phthalate co-treated with butylbenzyl phthalate] results in increased expression of MIR184 (PMID 31199487)
- [diethyl phthalate co-treated with Diethylhexyl Phthalate co-treated with Dibutyl Phthalate co-treated with diisononyl phthalate co-treated with diisobutyl phthalate co-treated with butylbenzyl phthalate] results in increased expression of MIR184 mRNA (PMID 35762964)
- [diethyl phthalate co-treated with Diethylhexyl Phthalate co-treated with Dibutyl Phthalate co-treated with diisononyl phthalate co-treated with diisobutyl phthalate co-treated with butylbenzyl phthalate] results in decreased expression of MLLT11 mRNA (PMID 31199487)
- [diethyl phthalate co-treated with Diethylhexyl Phthalate co-treated with Dibutyl Phthalate co-treated with diisononyl phthalate co-treated with diisobutyl phthalate co-treated with butylbenzyl phthalate] results in decreased expression of NCS1 mRNA (PMID 31199487)
- [diethyl phthalate co-treated with Diethylhexyl Phthalate co-treated with Dibutyl Phthalate co-treated with diisononyl phthalate co-treated with diisobutyl phthalate co-treated with butylbenzyl phthalate] results in decreased expression of NDRG4 mRNA (PMID 31199487)
- [diethyl phthalate co-treated with Diethylhexyl Phthalate co-treated with Dibutyl Phthalate co-treated with diisononyl phthalate co-treated with diisobutyl phthalate co-treated with butylbenzyl phthalate] results in decreased expression of NEFH mRNA (PMID 31199487)
- [diethyl phthalate co-treated with Diethylhexyl Phthalate co-treated with Dibutyl Phthalate co-treated with diisononyl phthalate co-treated with diisobutyl phthalate co-treated with butylbenzyl phthalate] results in decreased expression of NEFL mRNA (PMID 31199487)
- [diethyl phthalate co-treated with Diethylhexyl Phthalate co-treated with Dibutyl Phthalate co-treated with diisononyl phthalate co-treated with diisobutyl phthalate co-treated with butylbenzyl phthalate] results in decreased expression of NELL1 mRNA (PMID 31199487)
